An enzyme

Reaction
  NADPH + NAD+ + H+[side 1] = NADP+ + NADH + H+[side 2]

Reactions in KEGG
  NADPH + NAD+ + H+ <=> NADP+ + NADH + H+ (R13176)

Substrates
  NADPH; NAD+; H+[side 1]

Products
  NADP+; NADH; H+[side 2]

Pathways
  Nicotinate and nicotinamide metabolism (map00760)
  Metabolic pathways (map01100)

The enzyme described above: proton-translocating NAD(P)+ transhydrogenase
EC 7.1.1.1
Class: Translocases > Catalysing the translocation of protons > Linked to oxidoreductase reactions
Systematic name: NADPH:NAD+ oxidoreductase (H+-transporting)
Also called: pntA (gene name); pntB (gene name); NNT (gene name)

Comment
  The enzyme is a membrane bound proton-translocating pyridine nucleotide transhydrogenase that couples the reversible reduction of NADP by NADH to an inward proton translocation across the membrane. In the bacterium Escherichia coli the enzyme provides a major source of cytosolic NADPH. Detoxification of reactive oxygen species in mitochondria by glutathione peroxidases depends on NADPH produced by this enzyme.

Orthologs
  proton-translocating NAD(P)+ transhydrogenase subunit beta (pntB, K00325): E. coli pntB
  proton-translocating NAD(P)+ transhydrogenase subunit alpha (pntA, K00324): E. coli pntA
  proton-translocating NAD(P)+ transhydrogenase (NNT, K00323): human NNT

History
  EC 7.1.1.1 created 2015 as EC 1.6.1.5, transferred 2018 to EC 7.1.1.1 (EC 1.6.1.2 created 1986, incorporated 2023)

References
  Clarke DM and Bragg PD. Cloning and expression of the transhydrogenase gene of Escherichia coli. J Bacteriol 162:367-73 (1985) PMID:3884596
  Clarke DM and Bragg PD. Purification and properties of reconstitutively active nicotinamide nucleotide transhydrogenase of Escherichia coli. Eur J Biochem 149:517-23 (1985) PMID:3891338
  Glavas NA et al. Involvement of histidine-91 of the beta subunit in proton translocation by the pyridine nucleotide transhydrogenase of Escherichia coli. Biochemistry 34:7694-702 (1995) PMID:7779816
  Sauer U et al. The soluble and membrane-bound transhydrogenases UdhA and PntAB have divergent functions in NADPH metabolism of Escherichia coli. J Biol Chem 279:6613-9 (2004) PMID:14660605
  Bizouarn T et al. Proton translocating nicotinamide nucleotide transhydrogenase from E. coli. Mechanism of action deduced from its structural and catalytic properties. Biochim Biophys Acta 1457:211-28 (2000) PMID:10773166
  White SA et al. The high-resolution structure of the NADP(H)-binding component (dIII) of proton-translocating transhydrogenase from human heart mitochondria. Structure 8:1-12 (2000) PMID:10673423
  Johansson T et al. X-ray structure of domain I of the proton-pumping membrane protein transhydrogenase from Escherichia coli. J Mol Biol 352:299-312 (2005) PMID:16083909
  Meimaridou E et al. Mutations in NNT encoding nicotinamide nucleotide transhydrogenase cause familial glucocorticoid deficiency. Nat Genet 44:740-2 (2012) PMID:22634753
